Capsorubin (cpd05492) in ModelSEED biochemistry

formula C40H56O4, charge 0, mass 600.0; SMILES CC(/C=C/C=C(C)/C=C/C(=O)[C@]1(C)C[C@@H](O)CC1(C)C)=C\C=C\C=C(C)\C=C\C=C(C)\C=C\C(=O)[C@]1(C)C[C@@H](O)CC1(C)C; InChIKey GVOIABOMXKDDGU-YUURSNASSA-N

Synonyms: (3S,3'S,5R,5'R)-3,3'-dihydroxy-kappa,kappa-carotene-6,6'-dione; (3S,5R,3'S,5'R)-3,3'-dihydroxy-kappa,kappa-carotene-6,6'-dione; all-trans-capsorubin

KEGG C08585; MetaCyc CAPSORUBIN; ChEBI 3378

Formed in:
- Violaxanthin <=> Capsorubin (rxn05068, EC 5.3.99.8)
- capsanthin-5,6-epoxide <=> Capsorubin (rxn52791)